Caption: Schematic Diagram of PDEVS Challenges and Future Outlook. This figure summarizes the main limitations and unresolved issues in current PDEV research, including accelerated blood clearance, imprecise drug release control, and poorly defined biological mechanisms (question marks indicate unresolved scientific questions, such as cross-kingdom regulation, long-term toxicology, and undefined internalization pathways). Corresponding solutions and future directions are also proposed, covering advanced purification technologies, multi-omics and artificial intelligence analysis, and standardized clinical translation pathways to bridge the gap between basic research and clinical application
Paper: Engineering Strategies for Plant-Derived Extracellular Vesicles: Modification, Drug Delivery Performance, and Synergistic Effects with Gel Composite Systems. Xiaoxiao Qiu, et al. Pharmaceutics. 2026 Jun;18(6). PMC13306030, F7
Pathway figure: PDEVS Challenges and Future Outlook
